Possible Homo sapiens genes, matched automatically to the figure's text: PLCL1, CSNK1G2, CDK5, PPP2R3A, PPP1R3A, ITPR3

Caption: The proteins encoded by the eight genome-wide significant genes derived from the ADHD-BMI gene-based meta-analysis results (Table ) are contextualized and highlighted in red in the pathway. A detailed description of the pathway in provided in . For clarity and simplicity, additional proteins in the pathway are omitted. Protein groups or complexes are shown with double margins.
Paper: Cross-disorder genetic analyses implicate dopaminergic signaling as a biological link between Attention-Deficit/Hyperactivity Disorder and obesity measures. Nina Roth Mota, et al. Neuropsychopharmacology. 2020 Jun;45(7):1188-1195. PMC7234984, Fig. 1
Pathway figure: Cross-disorder genetic analyses implicate dopaminergic signaling as a biological link between Attention-Deficit/Hyperactivity Disorder and obesity measures
